# troponin T, slow skeletal muscle
KEGG ortholog K10372
Symbol: TNNT1

## Pathways
- Motor proteins (map04814)
- Cytoskeleton in muscle cells (map04820)

## Diseases
- Nemaline myopathy (H00698)

## Functional classification
- KEGG Orthology (KO) > Brite Hierarchies > Protein families: signaling and cellular processes > Cytoskeleton proteins
- Cytoskeleton proteins > Eukaryotic cytoskeleton proteins > Actin filaments / Microfilaments > Actin-binding proteins > Troponins

## Genes in model organisms
- Homo sapiens (human): TNNT1
- Mus musculus (house mouse): Tnnt1
- Rattus norvegicus (rat): Tnnt1
- Danio rerio (zebrafish): tnnt1

## Cross-references
- GO: 0030172 0031013

## References
- Johnston JJ et al. A novel nemaline myopathy in the Amish caused by a mutation in troponin T1. Am J Hum Genet 67:814-21 (2000) PMID:10952871
